Coenzyme A biosynthesis in Synechococcus sp. (strain CC9605)

Class: Cofactor biosynthesis

Sub-pathway: CoA from (R)-pantothenate
Step 4 of 5: Phosphopantetheine adenylyltransferase, gene coaD (Syncc9605_1365), UniProt Q3AJW3, EC 2.7.7.3
  (R)-4'-phosphopantetheine + ATP + H(+) = 3'-dephospho-CoA + diphosphate [RHEA:19801]
  Cofactors: Mg(2+)
  Location: Cytoplasm
  Evidence for the pathway: by sequence model
Step 5 of 5: Dephospho-CoA kinase, gene coaE (Syncc9605_2490), UniProt Q3AGR0, EC 2.7.1.24
  3'-dephospho-CoA + ATP = ADP + CoA + H(+) [RHEA:18245]
  Location: Cytoplasm
  Function: Catalyzes the phosphorylation of the 3'-hydroxyl group of dephosphocoenzyme A to form coenzyme A.
  Evidence for the pathway: by sequence model
